Text mining of the figure suggests these Homo sapiens genes: STEAP1, KLK2, PSCA

Caption: (A) ICBs such as anti-CTLA-4 and anti-PD-1/PD-L1 activate T-cells, enhance T cell-mediated immune responses, and promote immune attack against tumor cells. These therapies are currently being explored in combination with androgen receptor pathway inhibitors (ARPIs), taxane-based chemotherapies, ¹⁷⁷Lu-PSMA, or PARP inhibitors (PARPi) to improve efficacy (NCT03338790, NCT05682443, NCT02861573, NCT05733351). (B) Chimeric Antigen Receptor (CAR) T-cell therapy involves engineering T cells to express CARs that recognize PCa-associated antigens such as KLK2, STEAP1, and PSCA. The binding of CAR T cells to these tumor antigens induces cancer cell death
Paper: New frontiers in prostate cancer treatment from systemic therapy to targeted therapy. Shaghayegh Nouruzi, et al. EMBO Mol Med. 2025 Sep;17(9). PMC12423315, F3
Pathway figure: Systematic immunotherapy in PCa
